TMBIM7P (Homo sapiens): relations recorded in Comparative Toxicogenomics Database

TMBIM7P is affected by aflatoxin B1 [PMID 30157460]; sodium arsenite [PMID 34032870].